MNXR206245: reaction in the MetaNetX namespace

Reaction: (2-Hydroxy-3-octadeca-6,9,12-trienoyloxypropyl) 2-(trimethylazaniumyl)ethyl phosphate (MNXM1373248) [side 1] = (2-Hydroxy-3-octadeca-6,9,12-trienoyloxypropyl) 2-(trimethylazaniumyl)ethyl phosphate (MNXM1373248) [side 2]
Mass and charge balanced. Transport between compartments.
Compounds:
- (2-Hydroxy-3-octadeca-6,9,12-trienoyloxypropyl) 2-(trimethylazaniumyl)ethyl phosphate (MNXM1373248; chebi:181146), C26H48NO7P, charge 0, SMILES CCCCCC=CCC=CCC=CCCCCC(=O)OCC(O)COP(=O)([O-])OCC[N+](C)(C)C

The same reaction in each source database:
- VMH PCHOLN1836_HSt1e: 1-Octadeca-Trienoylglycerophosphocholine, Sn1-Lpc (18:3, Delta 6, 9, 12) [extracellular] => 1-Octadeca-Trienoylglycerophosphocholine, Sn1-Lpc (18:3, Delta 6, 9, 12) [cytosol]
